Organism: Escherichia coli O8 (strain IAI1)

Sub-pathway: pyridoxal 5'-phosphate from pyridoxal
Step 1 of 1: Pyridoxine/pyridoxal/pyridoxamine kinase, gene pdxK (ECIAI1_2476), UniProt B7M6S8, EC 2.7.1.35
  pyridoxal + ATP = pyridoxal 5'-phosphate + ADP + H(+) [RHEA:10224]
  pyridoxine + ATP = pyridoxine 5'-phosphate + ADP + H(+) [RHEA:25108]
  pyridoxamine + ATP = pyridoxamine 5'-phosphate + ADP + H(+) [RHEA:25104]
  Cofactors: Mg(2+)
  Function: B6-vitamer kinase involved in the salvage pathway of pyridoxal 5'-phosphate (PLP). Catalyzes the phosphorylation of pyridoxine (PN), pyridoxal (PL), and pyridoxamine (PM), forming their respective 5'-phosphorylated esters, i.e. PNP, PLP and PMP.
  Evidence for the pathway: by sequence model

Sub-pathway: pyridoxamine 5'-phosphate from pyridoxamine
Step 1 of 1: Pyridoxine/pyridoxal/pyridoxamine kinase, gene pdxK (ECIAI1_2476), UniProt B7M6S8, EC 2.7.1.35
  pyridoxal + ATP = pyridoxal 5'-phosphate + ADP + H(+) [RHEA:10224]
  pyridoxine + ATP = pyridoxine 5'-phosphate + ADP + H(+) [RHEA:25108]
  pyridoxamine + ATP = pyridoxamine 5'-phosphate + ADP + H(+) [RHEA:25104]
  Cofactors: Mg(2+)
  Function: B6-vitamer kinase involved in the salvage pathway of pyridoxal 5'-phosphate (PLP). Catalyzes the phosphorylation of pyridoxine (PN), pyridoxal (PL), and pyridoxamine (PM), forming their respective 5'-phosphorylated esters, i.e. PNP, PLP and PMP.
  Evidence for the pathway: by sequence model

Sub-pathway: pyridoxal 5'-phosphate from pyridoxamine 5'-phosphate
Step 1 of 1: Pyridoxine/pyridoxamine 5'-phosphate oxidase, gene pdxH (ECIAI1_1690), UniProt B7M0J5, EC 1.4.3.5
  pyridoxamine 5'-phosphate + O2 + H2O = pyridoxal 5'-phosphate + H2O2 + NH4(+) [RHEA:15817]
  pyridoxine 5'-phosphate + O2 = pyridoxal 5'-phosphate + H2O2 [RHEA:15149]
  Cofactors: FMN
  Evidence for the pathway: by sequence model

Sub-pathway: pyridoxine 5'-phosphate from pyridoxine
Step 1 of 1: Pyridoxine/pyridoxal/pyridoxamine kinase, gene pdxK (ECIAI1_2476), UniProt B7M6S8, EC 2.7.1.35
  pyridoxal + ATP = pyridoxal 5'-phosphate + ADP + H(+) [RHEA:10224]
  pyridoxine + ATP = pyridoxine 5'-phosphate + ADP + H(+) [RHEA:25108]
  pyridoxamine + ATP = pyridoxamine 5'-phosphate + ADP + H(+) [RHEA:25104]
  Cofactors: Mg(2+)
  Evidence for the pathway: by sequence model

Sub-pathway: pyridoxal 5'-phosphate from pyridoxine 5'-phosphate
Step 1 of 1: Pyridoxine/pyridoxamine 5'-phosphate oxidase, gene pdxH (ECIAI1_1690), UniProt B7M0J5, EC 1.4.3.5
  pyridoxamine 5'-phosphate + O2 + H2O = pyridoxal 5'-phosphate + H2O2 + NH4(+) [RHEA:15817]
  pyridoxine 5'-phosphate + O2 = pyridoxal 5'-phosphate + H2O2 [RHEA:15149]
  Cofactors: FMN
  Evidence for the pathway: by sequence model

Pathway: pyridoxal 5'-phosphate salvage (cofactor metabolism) in Escherichia coli O8 (strain IAI1).
